CCDC88A
Organism: Homo sapiens

Complexes listed under this subunit:
- Girdin homo-oligomer complex: CCDC88A [CORUM; PMID 16139227]